SRP14 (SGD:S000002250)
GO-CAM causal activity model. Organism: Saccharomyces cerevisiae S288C.

Annotated activities:
- SRP14 has 7S RNA binding [direct assay: PMID 10573124]
- SRP14 acts in SRP-dependent cotranslational protein targeting to membrane, translocation [direct assay: PMID 10921896]
Other statements:
- SRP14 (part of signal recognition particle, endoplasmic reticulum targeting) [direct assay: PMID 7925282]